9-methyl-decanoyl-ACP (cpd11532) in ModelSEED biochemistry

formula C22H41N2O8PRS, charge -1, mass 525.0

Formed in:
- NADPH + H+ + 9-methyl-trans-dec-2-enoyl-ACP <=> NADP + 9-methyl-decanoyl-ACP (rxn05395, EC 1.3.1.0)
- NADH + H+ + 9-methyl-trans-dec-2-enoyl-ACP <=> NAD + 9-methyl-decanoyl-ACP (rxn05441, EC 1.3.1.0)
Consumed in:
- Malonyl-acyl-carrierprotein- + 9-methyl-decanoyl-ACP <=> CO2 + ACP + 11-methyl-3-oxo-dodecanoyl-ACP (rxn05396, EC 2.3.1.0)